Coumarin
KEGG compound C05851
Also called: Coumarine; Cumarin; 2H-1-Benzopyran-2-one; 1,2-Benzopyrone; 2-Propenoic acid, 3-(2-hydroxyphenyl)-, delta-lactone; 5,6-Benzo-2-pyrone; Benzo-alpha-pyrone; cis-o-Coumarinic acid lactone; Coumarinic anhydride; o-Hydroxycinnamic acid lactone; Rattex; Tonka bean camphor

Properties
* Formula: C9H6O2
* Exact mass: 146.0368
* Mol weight: 146.14

Reactions
* cis-2-Hydroxycinnamate <=> Coumarin + H2O (R04999)
* Coumarin + NADH + H+ <=> Dihydrocoumarin + NAD+ (R12838)

Pathways
* Biosynthesis of various plant secondary metabolites (map00999)
* Biosynthesis of secondary metabolites (map01110)

Classification
* Phytochemical compounds > Phenylpropanoids > Coumarins > Coumarins
* Secondary metabolites in pathway maps [br08011.html] > Biosynthetic pathways and modules of secondary metabolites

Comment
* Same as: D07751

Cross-references
* CAS: 91-64-5
* PubChem: 8144
* KNApSAcK: C00002460
* PDB-CCD: COU[PDBj]
* NIKKAJI: J3.218B
